# Acrocephaly
Organism: Homo sapiens
Source: DisGeNet, disease

Members (16):
- ALX4, BBS9, BMP2, EFNB1, ERF, EZH2, FGFR1, FGFR2, FREM1, IFT122, NELL1, SMAD6, TCF12, TWIST1, WDR35, ZIC1